Reaction: H2O + alpha-Aminoisobutyryl-Gly-Gly <-> 2-Amino-2-methylpropanoate + Gly-Gly (SABIO-RK)

Lactococcus lactis subsp. lactis bv. Diacetylactis: Aminopeptidases (EC 3.4.11), pepT (Q76HM5). Source: Characterization and kinetic analysis of enzyme-substrate recognition by three recombinant lactococcal tripeptidases (PMID 15752689).
  H2O + alpha-Aminoisobutyryl-Gly-Gly => Gly-Gly + 2-Amino-2-methylpropanoate; rate law Michaelis-Menten; recombinant; pH 7.5, 37 °C; Km(alpha-Aminoisobutyryl-Gly-Gly) 0.0106 ± 0.0026 M, kcat/Km(alpha-Aminoisobutyryl-Gly-Gly) 2930 M^-1 s^-1, kcat 31.2 ± 4.8 s^-1